Pathway figure: CRNDE: A Pivotal Oncogenic Long Non-Coding RNA in Cancers
Paper: CRNDE: A Pivotal Oncogenic Long Non-Coding RNA in Cancers. Yi Zhen Hor, et al. Yale J Biol Med. 2023 Dec;96(4):511-526. PMC10751873, F5
Text mining of the figure suggests these Homo sapiens genes: CRNDE, SRSF6, E2F3, PICALM, RAP1A

Caption: a. CRNDE mediated the important PI3K/Akt signaling pathway to promote the development of gastric cancer. The high expression level of CRNDE can bind to SRSF6 to reduce its protein stability, hence regulating its downstream target PICALM to affect the chemosensitivity of GC cells. b. CRNDE acts as an oncogenic lncRNA to significantly enhance the development of prostate cancer through negatively modulating miR-146a-5p and miR-101/Rap1A axis. Created with BioRender.com.
